Dimethyl Fumarate Ameliorates Doxorubicin-Induced Cardiotoxicity By Activating the Nrf2 Pathway
Dimethyl Fumarate Ameliorates Doxorubicin-Induced Cardiotoxicity By Activating the Nrf2 Pathway. Xiaoliang Hu, et al. Front Pharmacol. 2022;13:872057. PMC9089305, F8

A schematic diagram of protection of DMF against DOX-induced cardiotoxicity through Nrf2 pathway. ARE Antioxidant Response Element.

Possible Homo sapiens genes, matched automatically to the figure's text: KEAP1, GCLC, HMOX1
Possible Mus musculus genes, matched automatically to the figure's text: Keap1, 106821731, Gclc, Hmox1
